Reaction: 2-hydroxybenzoyl-CoA + H2O = H(+) + CoA + salicylate
Mass and charge balanced.
Compounds:
- 2-hydroxybenzoyl-CoA (MNXM1364304; chebi:67148), C28H36N7O18P3S, charge -4, SMILES CC(C)(COP(=O)([O-])OP(=O)([O-])OC[C@H]1O[C@@H](N2C=NC3=C2N=CN=C3N)[C@H](O)[C@@H]1OP(=O)([O-])[O-])[C@@H](O)C(=O)NCCC(=O)NCCSC(=O)C1=C(O)C=CC=C1
- H2O (WATER; mnx:WATER), H2O, charge 0, SMILES [H]O[H]
- H(+) (MNXM1; mnx:PROTON), H, charge 1, SMILES [H+]
- CoA (MNXM727276; chebi:57287), C21H32N7O16P3S, charge -4, SMILES CC(C)(COP(=O)([O-])OP(=O)([O-])OC[C@H]1O[C@@H](N2C=NC3=C2N=CN=C3N)[C@H](O)[C@@H]1OP(=O)([O-])[O-])[C@@H](O)C(=O)NCCC(=O)NCCS
- salicylate (MNXM730078; chebi:30762), C7H5O3, charge -1, SMILES O=C([O-])C1=C(O)C=CC=C1

The same reaction in each source database:
- MetaCyc: salicyl-CoA + H2O => H+ + salicylate + coenzyme A
- ModelSEED: H2O + 2-hydroxybenzoyl-CoA = CoA + H+ + SALC

Names: RXN-2009.c; RXN-2009; rxn1103_r; rxn1103_p; rxn1103_v; rxn1103_x
EC numbers: 3.1.2; 3.1.2.-
Source identifiers: MetaCyc RXN-2009, ModelSEED rxn23763, ModelSEED rxn33095, ModelSEED rxn33096, ModelSEED rxn33109, ModelSEED rxn33110
MetaNetX MNXR121611
